phosphatidylinositol:ceramide inositolphosphotransferase
KEGG ortholog K28534
Symbol: IPCS
EC: 2.7.8.-

Genes in model organisms
- Arabidopsis thaliana (thale cress): AtIPCS3, AtIPCS2, AtIPCS1
- Oryza sativa japonica (Japanese rice): ERH1, 4338297, 4338968
